Equation: (2R)-3-phospho-glyceroyl phosphate = (2R)-2,3-bisphosphoglycerate + H(+)
Left side:
- (2R)-3-phospho-glyceroyl phosphate [3-phosphonato-D-glyceroyl phosphate(4−)]: CHEBI:57604; formula C3H4O10P2, charge -4; SMILES O=C(OP(=O)([O-])[O-])[C@H](O)COP(=O)([O-])[O-]
Right side:
- (2R)-2,3-bisphosphoglycerate [2,3-bisphosphonato-D-glycerate(5−)]: CHEBI:58248; formula C3H3O10P2, charge -5; SMILES O=C([O-])[C@@H](COP(=O)([O-])[O-])OP(=O)([O-])[O-]
- H(+) [hydron]: CHEBI:15378; formula H, charge 1; SMILES [H+]
Reaction SMILES (left to right): O=C(OP(=O)([O-])[O-])[C@H](O)COP(=O)([O-])[O-]>>O=C([O-])[C@@H](COP(=O)([O-])[O-])OP(=O)([O-])[O-].[H+]
Status: approved, chemically balanced.

Enzymes curated in Swiss-Prot (18 proteins, 10 organisms):
- Homo sapiens (Human): BPGM (P07738; experimental; PMID:21045285); PGAM2 (P15259; physiological direction left-to-right and right-to-left; by similarity); PGAM1 (P18669; physiological direction left-to-right and right-to-left; experimental; PMID:23653202); PGAM4 (Q8N0Y7; physiological direction left-to-right and right-to-left; by similarity)
- Bos taurus (Bovine): PGAM2 (Q32KV0; physiological direction left-to-right and right-to-left; by similarity); PGAM1 (Q3SZ62; physiological direction left-to-right and right-to-left; by similarity); BPGM (Q3T014; by similarity)
- Dictyostelium discoideum (Social amoeba): gpmA (Q54NE6; by similarity)
- Gallus gallus (Chicken): PGAM1 (Q5ZLN1; physiological direction left-to-right and right-to-left; by similarity)
- Macaca fascicularis (Crab-eating macaque) (Cynomolgus monkey): BPGM (Q4R6L7; by similarity)
- Mus musculus (Mouse): Pgam2 (O70250; physiological direction left-to-right and right-to-left; by similarity); Bpgm (P15327; by similarity); Pgam1 (Q9DBJ1; physiological direction left-to-right and right-to-left; by similarity)
- Oryctolagus cuniculus (Rabbit): BPGM (P07952; by similarity)
- Pan troglodytes (Chimpanzee): PGAM4 (Q8MKE8; physiological direction left-to-right and right-to-left; by similarity)
- Pongo abelii (Sumatran orangutan) (Pongo pygmaeus abelii): PGAM1 (Q5RFB8; physiological direction left-to-right and right-to-left; by similarity)
- Rattus norvegicus (Rat): Pgam2 (P16290; physiological direction left-to-right and right-to-left; by similarity); Pgam1 (P25113; physiological direction left-to-right and right-to-left; by similarity)

Literature: PMID:6255773, PMID:15883004

Enzyme classification: EC 5.4.2.4, bisphosphoglycerate mutase
Gene Ontology function: GO:0004082 bisphosphoglycerate mutase activity
Cross-references: MetaCyc BISPHOSPHOGLYCERATE-MUTASE-RXN; Reactome R-HSA-6798335.4; KEGG R01662
Rhea entry RHEA:17765.
